Level of organisation: Population
Upstream events: impaired, Larval development
Downstream events: Increased Mortality
Taxa (evidence): zebrafish (high)
Life stages: Embryo (high), Larvae (high)
Sex: Unspecific

Name: Increase, Malformations
Key event 2302, AOP-Wiki

Part of:
- DBDPE-induced inhibition of mitochondrial complex Ⅰ leading to population decline via neurotoxicity and metabotoxicity. (AOP 564, as adverse outcome)

How it works:
Malformations in zebrafish larval development encompass a variety of issues, such as cardiovascular system anomalies, yolk edema, and tail deviation.

How it is measured or detected:
Zebrafish Larvae Morphological Examination

References:
HOYBERGHS J, BARS C, PYPE C, 等, 2020. Refinement of the zebrafish embryo developmental toxicity assay[J/OL]. MethodsX, 7: 101087. DOI:10.1016/j.mex.2020.101087.